EC 5.6.2.6: RNA 3'-5' helicase

Class: Isomerases (EC 5.-.-.-) > Isomerases altering macromolecular conformation (EC 5.6.-.-) > Enzymes altering nucleic acid conformation (EC 5.6.2.-)
Reaction catalysed:
- n ATP + n H2O + wound RNA = n ADP + n phosphate + unwound RNA
Rhea reactions: ATP + H2O = ADP + phosphate + H(+) (RHEA:13065)
Comments:
- RNA helicases, which participate in nearly all aspects of RNA metabolism, utilize the energy from ATP hydrolysis to unwind RNA.
- The engine core of helicases is usually made of a pair of RecA-like domains that form an NTP binding cleft at their interface.
- Changes in the chemical state of the NTP binding cleft (binding of the NTP or its hydrolysis products) alter the relative positions of the RecA-like domains and nucleic acid-binding domains, creating structural motions that disrupt the pairing of the nucleic acid, causing separation and unwinding.
- Most RNA helicases utilize a mechanism known as canonical duplex unwinding, in which the helicase binds to a single stranded region adjacent to the duplex and then translocates along the bound strand with defined directionality, displacing the complementary strand.
- Most of these helicases proceed 3' to 5' (type A polarity), but some proceed 5' to 3' (type B polarity - cf. EC 5.6.2.5), and some are able to catalyze unwinding in either direction.
- Most canonically operating helicases require substrates with single stranded regions in a defined orientation (polarity) with respect to the duplex.
- A different class of RNA helicases, EC 5.6.2.7, use a different mechanism and unwind short stretches of RNA with no translocation.
Cofactors recorded on its proteins: Mg(2+) (4)

Swiss-Prot proteins (6 in 6 organisms):
- Homo sapiens (Human): HELZ2 (Q9BYK8)
- Mus musculus (Mouse): Helz2 (E9QAM5)
- Mycobacterium leprae (strain TN): helY (Q9ZBD8)
- Mycobacterium tuberculosis (strain ATCC 25618 / H37Rv): helY (P9WMR1)
- Mycobacterium tuberculosis (strain CDC 1551 / Oshkosh): helY (P9WMR0)
- Mycolicibacterium smegmatis (strain ATCC 700084 / mc(2)155) (Mycobacterium smegmatis): helY (A0QZ38)
